A KEGG BRITE hierarchy (part 23 of 34)

## 2. Transferase reactions
      R00372 Glycine + 2-Oxoglutarate  Glyoxylate + L-Glutamate
      R10992 L-Alanine + 2-Oxobutanoate  Pyruvate + (S)-2-Aminobutanoate
    2.6.1.45
      R00588 L-Serine + Glyoxylate  Hydroxypyruvate + Glycine
    2.6.1.46
      R02293 L-2,4-Diaminobutanoate + Pyruvate  L-Aspartate 4-semialdehyde + L-Alanine
    2.6.1.47
      R02970 Pyruvate + Aminomalonate  L-Alanine + Oxomalonate
    2.6.1.48
      R02274 5-Aminopentanoate + 2-Oxoglutarate  5-Oxopentanoate + L-Glutamate
    2.6.1.49
      R02077 3,4-Dihydroxy-L-phenylalanine + 2-Oxoglutarate  3-(3,4-Dihydroxyphenyl)pyruvate + L-Glutamate
    2.6.1.50
      R02781 L-Glutamine + 2,4,6/3,5-Pentahydroxycyclohexanone  2-Oxoglutaramate + 1-Amino-1-deoxy-scyllo-inositol
    2.6.1.51
      R00585 L-Serine + Pyruvate  Hydroxypyruvate + L-Alanine
    2.6.1.52
      R04173 O-Phospho-L-serine + 2-Oxoglutarate  3-Phosphonooxypyruvate + L-Glutamate
      R05085 O-Phospho-4-hydroxy-L-threonine + 2-Oxoglutarate  2-Oxo-3-hydroxy-4-phosphobutanoate + L-Glutamate
    2.6.1.54
      R01580 Pyridoxamine phosphate + 2-Oxoglutarate  Pyridoxal phosphate + D-Glutamate
      R05839 Pyridoxamine + 2-Oxoglutarate  Pyridoxal + D-Glutamate
    2.6.1.55
      R01684 Taurine + 2-Oxoglutarate  Sulfoacetaldehyde + L-Glutamate
      R00908 beta-Alanine + 2-Oxoglutarate  3-Oxopropanoate + L-Glutamate
    2.6.1.56
      R03502 1D-1-Guanidino-3-amino-1,3-dideoxy-scyllo-inositol + Pyruvate  1D-1-Guanidino-1-deoxy-3-dehydro-scyllo-inositol + L-Alanine
    2.6.1.57
      R03120 Aromatic amino acid + 2-Oxoglutarate  Aromatic oxo acid + L-Glutamate
      R00694 L-Phenylalanine + 2-Oxoglutarate  Phenylpyruvate + L-Glutamate
      R00734 L-Tyrosine + 2-Oxoglutarate  3-(4-Hydroxyphenyl)pyruvate + L-Glutamate
      R01731 Oxaloacetate + L-Arogenate  L-Aspartate + Prephenate
      R07396 4-Methylthio-2-oxobutanoic acid + L-Glutamate  L-Methionine + 2-Oxoglutarate
      R10845 (2S,3S)-3-Methylphenylalanine + 2-Oxoglutarate  (3S)-2-Oxo-3-phenylbutanoate + L-Glutamate
    2.6.1.58
      R00692 L-Phenylalanine + Pyruvate  Phenylpyruvate + L-Alanine
      R09254 L-Tyrosine + Pyruvate  3-(4-Hydroxyphenyl)pyruvate + L-Alanine
    2.6.1.59
      R04438 dTDP-4-amino-4,6-dideoxy-D-galactose + 2-Oxoglutarate  dTDP-4-oxo-6-deoxy-D-glucose + L-Glutamate
    2.6.1.60
      R03121 Aromatic amino acid + Glyoxylate  Aromatic oxo acid + Glycine
    2.6.1.62
      R03231 S-Adenosyl-L-methionine + 8-Amino-7-oxononanoate  S-Adenosyl-4-methylthio-2-oxobutanoate + 7,8-Diaminononanoate
    2.6.1.63
      R01957 L-Kynurenine + Glyoxylate  4-(2-Aminophenyl)-2,4-dioxobutanoate + Glycine
      R03445 4-(2-Aminophenyl)-2,4-dioxobutanoate  4-Hydroxy-2-quinolinecarboxylic acid + H2O
      R03954 Xanthurenic acid + H2O  4-(2-Amino-3-hydroxyphenyl)-2,4-dioxobutanoate
      R12692 L-Kynurenine + Glyoxylate  4-Hydroxy-2-quinolinecarboxylic acid + Glycine + H2O
      R12693 3-Hydroxy-L-kynurenine + Glyoxylate  Xanthurenic acid + Glycine + H2O
      R12694 3-Hydroxy-L-kynurenine + Glyoxylate  4-(2-Amino-3-hydroxyphenyl)-2,4-dioxobutanoate + Glycine
    2.6.1.64
      R01375 L-Glutamine + Phenylpyruvate  2-Oxoglutaramate + L-Phenylalanine
    2.6.1.65
      R04028 6-Acetamido-3-aminohexanoate + 2-Oxoglutarate  6-Acetamido-3-oxohexanoate + L-Glutamate
      R04029 N6-Acetyl-L-lysine + 2-Oxoglutarate  6-Acetamido-2-oxohexanoate + L-Glutamate
    2.6.1.66
      R01215 L-Valine + Pyruvate  3-Methyl-2-oxobutanoic acid + L-Alanine
    2.6.1.67
      R03053 L-Norleucine + 2-Oxoglutarate  2-Oxohexanoic acid + L-Glutamate
      R01090 L-Leucine + 2-Oxoglutarate  4-Methyl-2-oxopentanoate + L-Glutamate
    2.6.1.70
      R00695 L-Aspartate + Phenylpyruvate  Oxaloacetate + L-Phenylalanine
    2.6.1.71
      R00453 L-Lysine + Pyruvate  L-2-Aminoadipate 6-semialdehyde + L-Alanine
    2.6.1.72
      R04234 D-4-Hydroxyphenylglycine + 2-Oxoglutarate  4-Hydroxyphenylglyoxylate + L-Glutamate
    2.6.1.73
      R00652 L-Methionine + Glyoxylate  4-Methylthio-2-oxobutanoic acid + Glycine
    2.6.1.74
      R03063 Cephalosporin C + 2-Oxoglutarate  (7R)-7-(5-Carboxy-5-oxopentanoyl)aminocephalosporinate + D-Glutamate
    2.6.1.75
      R04338 S-(4-Bromophenyl)-L-cysteine + 2-Oxoglutarate  3-[(4-Bromophenyl)sulfanyl]-2-oxopropanoate + L-Glutamate
    2.6.1.76
      R06977 L-Glutamate + L-Aspartate 4-semialdehyde  2-Oxoglutarate + L-2,4-Diaminobutanoate
    2.6.1.77
      R05652 Taurine + Pyruvate  Sulfoacetaldehyde + L-Alanine
    2.6.1.78
      R01731 Oxaloacetate + L-Arogenate  L-Aspartate + Prephenate
    2.6.1.79
      R07276 L-Arogenate + 2-Oxoglutarate  Prephenate + L-Glutamate
    2.6.1.80
      R07277 Nicotianamine + 2-Oxoglutarate  3''-Deamino-3''-oxonicotianamine + L-Glutamate
    2.6.1.81
      R04217 N2-Succinyl-L-ornithine + 2-Oxoglutarate  N-Succinyl-L-glutamate 5-semialdehyde + L-Glutamate
    2.6.1.82
      R01155 Putrescine + 2-Oxoglutarate  4-Aminobutyraldehyde + L-Glutamate
      R12214 Cadaverine + 2-Oxoglutarate  5-Aminopentanal + L-Glutamate
    2.6.1.83
      R07613 LL-2,6-Diaminoheptanedioate + 2-Oxoglutarate  2,3,4,5-Tetrahydrodipicolinate + L-Glutamate + H2O
    2.6.1.84
      R08197 L-Arginine + Pyruvate  5-Guanidino-2-oxopentanoate + L-Alanine
    2.6.1.85
      R00256 L-Glutamine + H2O  L-Glutamate + Ammonia
      R01716 Chorismate + L-Glutamine  4-Amino-4-deoxychorismate + L-Glutamate
      R05552 Chorismate + Ammonia  4-Amino-4-deoxychorismate + H2O
    2.6.1.86
      R08956 2-Amino-2-deoxyisochorismate + L-Glutamate  Chorismate + L-Glutamine
    2.6.1.87
      R07659 UDP-L-Ara4O + L-Glutamate  UDP-L-Ara4N + 2-Oxoglutarate
    2.6.1.88
      R08618 L-Methionine + 2-Oxo acid  4-Methylthio-2-oxobutanoic acid + L-Amino acid
    2.6.1.89
      R06423 dTDP-3-oxo-6-deoxy-D-glucose + L-Glutamate  dTDP-3-amino-3,6-dideoxy-D-glucose + 2-Oxoglutarate
    2.6.1.90
      R09824 dTDP-3-amino-3,6-dideoxy-alpha-D-galactopyranose + 2-Oxoglutarate  dTDP-3-dehydro-6-deoxy-alpha-D-galactopyranose + L-Glutamate
    2.6.1.92
      R09825 UDP-4-amino-4,6-dideoxy-N-acetyl-beta-L-altrosamine + 2-Oxoglutarate  UDP-2-acetamido-2,6-dideoxy-beta-L-arabino-hexos-4-ulose + L-Glutamate
    2.6.1.93
      R08897 Neamine + 2-Oxoglutarate  6'-Dehydro-6'-oxoparomamine + L-Glutamate
    2.6.1.94
      R10094 2'-Deamino-2'-hydroxyneamine + 2-Oxoglutarate  2'-Deamino-2'-hydroxy-6'-dehydroparomamine + L-Glutamate
      R11269 Kanamycin A + 2-Oxoglutarate  6'-Oxokanamycin X + L-Glutamate
      R11270 Kanamycin B + 2-Oxoglutarate  6'-Oxokanamycin C + L-Glutamate
    2.6.1.95
      R08903 Neomycin C + 2-Oxoglutarate  6'''-Deamino-6'''-oxoneomycin C + L-Glutamate
    2.6.1.96
      R10178 4-Aminobutanoate + Pyruvate  Succinate semialdehyde + L-Alanine
      R10179 4-Aminobutanoate + Glyoxylate  Succinate semialdehyde + Glycine
    2.6.1.98
      R10141 UDP-2-acetamido-2-deoxy-alpha-D-ribo-hex-3-uluronate + L-Glutamate  UDP-2-acetamido-3-amino-2,3-dideoxy-alpha-D-glucuronate + 2-Oxoglutarate
    2.6.1.99
      R10180 L-Tryptophan + Pyruvate  Indolepyruvate + L-Alanine
    2.6.1.100
      R08890 2-Deoxy-scyllo-inosose + L-Glutamine  2-Deoxy-scyllo-inosamine + 2-Oxoglutaramate
    2.6.1.101
      R08891 3-Amino-2,3-dideoxy-scyllo-inosose + L-Glutamine  2-Deoxystreptamine + 2-Oxoglutaramate
    2.6.1.102
      R10460 GDP-4-amino-4,6-dideoxy-alpha-D-mannose + 2-Oxoglutarate  GDP-4-dehydro-6-deoxy-D-mannose + L-Glutamate
    2.6.1.103
      R06634 3,5-Dihydroxy-phenylglycine + 2-Oxoglutarate  3,5-Dihydroxyphenylglyoxylate + L-Glutamate
      R06626 4-Hydroxyphenylglyoxylate + L-Tyrosine  L-4-Hydroxyphenylglycine + 3-(4-Hydroxyphenyl)pyruvate
    2.6.1.104
      R10698 Kanosamine 6-phosphate + 2-Oxoglutarate  3-Dehydro-D-glucose 6-phosphate + L-Glutamate
    2.6.1.105
      R10699 L-Lysine + 8-Amino-7-oxononanoate  L-2-Aminoadipate 6-semialdehyde + 7,8-Diaminononanoate
    2.6.1.106
      R06426 dTDP-3-oxo-4,6-dideoxy-D-glucose + L-Glutamate  dTDP-3-amino-3,4,6-trideoxy-D-glucose + 2-Oxoglutarate
    2.6.1.107
      R10845 (2S,3S)-3-Methylphenylalanine + 2-Oxoglutarate  (3S)-2-Oxo-3-phenylbutanoate + L-Glutamate
    2.6.1.108
      R11038 (5-Formylfuran-3-yl)methyl phosphate + L-Alanine  [5-(Aminomethyl)furan-3-yl]methyl phosphate + Pyruvate
    2.6.1.109
      R11395 8-Amino-3,8-dideoxy-D-manno-octulosonate + 2-Oxoglutarate  8-Dehydro-3-deoxy-D-manno-octulosonate + L-Glutamate
    2.6.1.110
      R08931 dTDP-4-oxo-2,3,6-trideoxy-D-glucose + L-Glutamate  dTDP-4-amino-2,3,4,6-tetradeoxy-D-glucose + 2-Oxoglutarate
    2.6.1.111
      R11607 3-Aminobutanoyl-CoA + 2-Oxoglutarate  Acetoacetyl-CoA + L-Glutamate
    2.6.1.112
      R10908 (S)-Ureidoglycine + Glyoxylate  Glycine + Oxalureate
    2.6.1.113
      R08714 Putrescine + Pyruvate  4-Aminobutyraldehyde + L-Alanine
    2.6.1.114
      R11960 L-Glutamate + FMN + Oxygen + H2O + 3 Acceptor  2-Oxoglutarate + 8-Amino-8-demethylriboflavin 5'-phosphate + CO2 + 3 Reduced acceptor
      R11961 FMN + Oxygen  8-Demethyl-8-formylriboflavin 5'-phosphate + H2O
      R11962 8-Demethyl-8-formylriboflavin 5'-phosphate + H2O + Acceptor  8-Carboxy-8-demethylriboflavin 5'-phosphate + Reduced acceptor
      R11963 L-Glutamate + 8-Carboxy-8-demethylriboflavin 5'-phosphate + H2O + 2 Acceptor  2-Oxoglutarate + 8-Amino-8-demethylriboflavin 5'-phosphate + CO2 + 2 Reduced acceptor
    2.6.1.115
      R12343 (2E,5S,6E,8E,10E)-1-Aminododeca-2,6,8,10-tetraen-5-ol + Pyruvate  (2E,5S,6E,8E,10E)-5-Hydroxydodeca-2,6,8,10-tetraenal + L-Alanine
    2.6.1.116
      R05507 6-Aminohexanoate + 2-Oxoglutarate  Adipate semialdehyde + L-Glutamate
    2.6.1.117
      R12507 L-Glutamine + 4-Methylthio-2-oxobutanoic acid  2-Oxoglutaramate + L-Methionine
    2.6.1.118
      R09778 LysW-gamma-L-alpha-aminoadipate 6-semialdehyde + L-Glutamate  LysW-gamma-L-lysine + 2-Oxoglutarate
    2.6.1.119
      R12622 4-Hydroxy-3-methoxy-benzaldehyde + L-Alanine  Vanillylamine + Pyruvate
    2.6.1.120
      R00908 beta-Alanine + 2-Oxoglutarate  3-Oxopropanoate + L-Glutamate
    2.6.1.121
      R12948 (8S)-8-Amino-7-oxononanoate + Protein lysine + CO2  (7R,8S)-8-Amino-7-(carboxyamino)nonanoate + [Protein]-(S)-2-amino-6-oxohexanoate
      R12949 (8S)-8-Amino-7-oxononanoate + Protein lysine + NADPH + H+  [Protein]-N6-[(2S,3R)-2-amino-8-carboxyoctan-3-yl]-L-lysine + H2O + NADP+
      R12950 [Protein]-N6-[(2S,3R)-2-amino-8-carboxyoctan-3-yl]-L-lysine + CO2 + H2O + NADP+  (7R,8S)-8-Amino-7-(carboxyamino)nonanoate + [Protein]-(S)-2-amino-6-oxohexanoate + NADPH + H+
      R12952 (8S)-8-Amino-7-oxononanoate + Protein lysine + NADH + H+  [Protein]-N6-[(2S,3R)-2-amino-8-carboxyoctan-3-yl]-L-lysine + H2O + NAD+
      R12953 [Protein]-N6-[(2S,3R)-2-amino-8-carboxyoctan-3-yl]-L-lysine + CO2 + H2O + NAD+  (7R,8S)-8-Amino-7-(carboxyamino)nonanoate + [Protein]-(S)-2-amino-6-oxohexanoate + NADH + H+
      R12935 8-Amino-7-oxononanoate + Protein lysine + CO2  8-Amino-7-(carboxyamino)nonanoate + [Protein]-(S)-2-amino-6-oxohexanoate
    2.6.1.122
      R12936 UDP-2-acetamido-3-amino-2,3-dideoxy-alpha-D-glucopyranose + 2-Oxoglutarate  UDP-2-acetamido-3-dehydro-2-deoxy-alpha-D-glucopyranose + L-Glutamate
    2.6.1.123
      R00256 L-Glutamine + H2O  L-Glutamate + Ammonia
      R12937 Chorismate + Ammonia  2-Amino-2-deoxyisochorismate + H2O
      R12938 2-Amino-2-deoxyisochorismate + Ammonia  4-Amino-4-deoxychorismate + Ammonia
      R12939 Chorismate + 2 L-Glutamine + H2O  4-Amino-4-deoxychorismate + 2 L-Glutamate + Ammonia
    2.6.1.125
      R13305 L-Arginine + 2-Oxoglutarate  5-Guanidino-2-oxopentanoate + L-Glutamate
    2.6.1.126
      R13306 L-Aspartate + (3R)-5-Guanidino-3-methyl-2-oxopentanoate  Oxaloacetate + (3R)-3-Methyl-L-arginine
    2.6.1.127
      R13517 Spermidine + 8-Amino-7-oxononanoate  N-(3-Aminopropyl)-4-aminobutanal + 7,8-Diaminononanoate
    2.6.1.-
      R00369 L-Alanine + Glyoxylate  Pyruvate + Glycine
      R00372 Glycine + 2-Oxoglutarate  Glyoxylate + L-Glutamate
      R00493 L-Aspartate + 2-Oxo acid  alpha-Amino acid + Oxaloacetate
      R04051 3-Phosphonopyruvate + L-Glutamate  2-Amino-3-phosphonopropanoate + 2-Oxoglutarate
      R04467 N6-Acetyl-LL-2,6-diaminoheptanedioate + 2-Oxoglutarate  N-Acetyl-L-2-amino-6-oxopimelate + L-Glutamate
      R04913 5-Hydroxykynurenine + 2-Oxo acid  4-(2-Amino-5-hydroxyphenyl)-2,4-dioxobutanoate + Amino acid
      R06586 UDP-3-ketoglucose + L-Glutamate  UDP-kanosamine + 2-Oxoglutarate
      R06631 dTDP-3,4-dioxo-2,6-dideoxy-D-glucose + L-Glutamate  dTDP-3-amino-2,3,6-trideoxy-4-keto-D-glucose + 2-Oxoglutarate
      R08622 2-Oxo-5-methylthiopentanoic acid + L-Amino acid  Homomethionine + 2-Oxo acid
      R08626 2-Oxo-6-methylthiohexanoic acid + L-Amino acid  Dihomomethionine + 2-Oxo acid
      R08630 2-Oxo-7-methylthioheptanoic acid + L-Amino acid  Trihomomethionine + 2-Oxo acid
      R08638 2-Oxo-8-methylthiooctanoic acid + L-Amino acid  Tetrahomomethionine + 2-Oxo acid
      R08643 2-Oxo-9-methylthiononanoic acid + L-Amino acid  Pentahomomethionine + 2-Oxo acid
      R08647 2-Oxo-10-methylthiodecanoic acid + L-Amino acid  Hexahomomethionine + 2-Oxo acid
      R08679 Amino acid + 2-Oxo acid  Amino acid + 2-Oxo acid
      R08683 Aliphatic oxo acid + Amino acid  Homoamino acid + 2-Oxo acid
      R09089 Pyruvophenone  Cathinone
      R09373 Se-Methyl-L-selenocysteine + 4-Methylthio-2-oxobutanoic acid  Methylselenopyruvate + L-Methionine
      R10499 L-Phenylalanine + 2-Oxo acid  Phenylpyruvate + L-Amino acid
      R10503 2-Oxo-4-phenylbutyric acid + L-Amino acid  L-Homophenylalanine + 2-Oxo acid
      R10932 LysW-L-glutamate 5-semialdehyde + L-Glutamate  LysW-L-ornithine + 2-Oxoglutarate
      R11285 Paromomycin II + 2-Oxoglutarate  6'''-Deamino-6'''-oxoparomomycin II + L-Glutamate
      R11291 3''-Oxogentamicin A2 + L-Glutamate  3''-Amino-3''-deoxygentamicin A2 + 2-Oxoglutarate
      R11297 6'-Oxogentamicin X2 + L-Glutamate  Antibiotic JI-20A + 2-Oxoglutarate
      R11298 6'-Oxo-G418 + L-Glutamate  Antibiotic JI-20Ba + 2-Oxoglutarate
      R11299 6'-Oxo-G418 + L-Glutamate  Antibiotic JI-20B + 2-Oxoglutarate
      R11475 dTDP-4-amino-2,4-dideoxy-beta-L-xylose + 2-Oxoglutarate  dTDP-4-oxo-2-deoxy-beta-L-xylose + L-Glutamate
      R11672 (S)-3-Acetyloctanal + Amino acid  2-Methyl-3-n-amyl-dihydropyrrole + 2-Oxo acid
      R12055 L-Methionine + Indolepyruvate  4-Methylthio-2-oxobutanoic acid + L-Tryptophan
      R12606 UDP-2-acetamido-2,6-dideoxy-beta-L-arabino-hexos-4-ulose + L-Glutamate  UDP-4-amino-4,6-dideoxy-N-acetyl-beta-L-idosamine + 2-Oxoglutarate
      R12906 UDP-2-acetamido-4-dehydro-2,6-dideoxyglucose + L-Glutamate  UDP-AATGal + 2-Oxoglutarate
      R13442 UDP-2-acetamido-4-dehydro-2,6-dideoxyglucose + L-Glutamate  UDP-2-acetamido-4-amino-2,4,6-trideoxy-D-galactose + 2-Oxoglutarate
  2.6.3 Oximinotransferases
    2.6.3.1
      R03796 Pyruvate oxime + Acetone  Pyruvate + Acetone oxime
  2.6.99 Transferring other nitrogenous groups
    2.6.99.1
      R03904 dATP + Depurinated DNA  Deoxyribose triphosphate + DNA adenine
      R07278 dGTP + Depurinated DNA  Deoxyribose triphosphate + DNA containing guanine
    2.6.99.2
      R05838 3-Amino-2-oxopropyl phosphate + 1-Deoxy-D-xylulose 5-phosphate  Pyridoxine phosphate + Orthophosphate + 2 H2O
    2.6.99.3
      R10461 O-Acetyl-L-serine + Hydroxyurea  O-Ureido-L-serine + Acetate
  2.6.- Transferring nitrogenous groups
    2.6.-.-
      R07386 O-1-Alk-1-enyl-2-acyl-sn-glycero-3-phosphoethanolamine + Choline  Plasmenylcholine + Ethanolamine
2.7 Transferring phosphorus-containing groups
  2.7.1 Phosphotransferases with an alcohol group as acceptor
    2.7.1.1
      R02848 ATP + D-Hexose  ADP + D-Hexose 6-phosphate
      R00299 ATP + D-Glucose  ADP + D-Glucose 6-phosphate
      R00725 ITP + D-Glucose  IDP + D-Glucose 6-phosphate
      R00760 ATP + D-Fructose  ADP + D-Fructose 6-phosphate
      R00867 ATP + D-Fructose  ADP + beta-D-Fructose 6-phosphate
      R00876 ITP + D-Fructose  IDP + D-Fructose 6-phosphate
      R01139 dATP + D-Glucose  dADP + D-Glucose 6-phosphate
      R01140 dATP + D-Fructose  dADP + D-Fructose 6-phosphate
      R01326 ATP + D-Mannose  ADP + D-Mannose 6-phosphate
      R01327 ITP + D-Mannose  IDP + D-Mannose 6-phosphate
      R01330 dATP + D-Mannose  dADP + D-Mannose 6-phosphate
      R01600 ATP + beta-D-Glucose  ADP + beta-D-Glucose 6-phosphate
      R01786 ATP + alpha-D-Glucose  ADP + alpha-D-Glucose 6-phosphate
      R01961 ATP + D-Glucosamine  ADP + D-Glucosamine 6-phosphate
      R01964 ITP + D-Glucosamine  IDP + D-Glucosamine 6-phosphate
      R01965 dATP + D-Glucosamine  dADP + D-Glucosamine 6-phosphate
      R02849 ITP + D-Hexose  IDP + D-Hexose 6-phosphate
      R02850 dATP + D-Hexose  dADP + D-Hexose 6-phosphate
      R02865 ATP + D-Sorbitol  ADP + Sorbitol 6-phosphate
      R02867 ITP + D-Sorbitol  IDP + Sorbitol 6-phosphate
      R02868 dATP + D-Sorbitol  dADP + Sorbitol 6-phosphate
      R03920 ATP + beta-D-Fructose  ADP + beta-D-Fructose 6-phosphate
    2.7.1.2
      R00299 ATP + D-Glucose  ADP + D-Glucose 6-phosphate
      R01600 ATP + beta-D-Glucose  ADP + beta-D-Glucose 6-phosphate
      R01786 ATP + alpha-D-Glucose  ADP + alpha-D-Glucose 6-phosphate
    2.7.1.3
      R00866 ATP + D-Fructose  ADP + D-Fructose 1-phosphate
      R03819 ATP + Sedoheptulose  ADP + Sedoheptulose 1-phosphate
    2.7.1.4
      R00760 ATP + D-Fructose  ADP + D-Fructose 6-phosphate
      R00867 ATP + D-Fructose  ADP + beta-D-Fructose 6-phosphate
      R03920 ATP + beta-D-Fructose  ADP + beta-D-Fructose 6-phosphate
    2.7.1.5
      R03014 ATP + L-Rhamnulose  ADP + L-Rhamnulose 1-phosphate
      R01902 ATP + L-Xylulose  ADP + L-Xylulose 1-phosphate
    2.7.1.6
      R01092 ATP + alpha-D-Galactose  ADP + alpha-D-Galactose 1-phosphate
    2.7.1.7
      R01326 ATP + D-Mannose  ADP + D-Mannose 6-phosphate
    2.7.1.8
      R01961 ATP + D-Glucosamine  ADP + D-Glucosamine 6-phosphate
    2.7.1.10
      R00949 ATP + D-Glucose 1-phosphate  ADP + alpha-D-Glucose 1,6-bisphosphate
    2.7.1.11
      R04779 ATP + beta-D-Fructose 6-phosphate  ADP + beta-D-Fructose 1,6-bisphosphate
      R00756 ATP + D-Fructose 6-phosphate  ADP + D-Fructose 1,6-bisphosphate
      R00767 CTP + D-Fructose 6-phosphate  CDP + D-Fructose 1,6-bisphosphate
      R00769 UTP + D-Fructose 6-phosphate  UDP + D-Fructose 1,6-bisphosphate
      R00770 ITP + D-Fructose 6-phosphate  IDP + D-Fructose 1,6-bisphosphate
      R01843 ATP + Sedoheptulose 7-phosphate  ADP + Sedoheptulose 1,7-bisphosphate
      R03236 D-Tagatose 6-phosphate + ATP  D-Tagatose 1,6-bisphosphate + ADP
      R03237 CTP + D-Tagatose 6-phosphate  CDP + D-Tagatose 1,6-bisphosphate
      R03238 UTP + D-Tagatose 6-phosphate  UDP + D-Tagatose 1,6-bisphosphate
      R03239 ITP + D-Tagatose 6-phosphate  IDP + D-Tagatose 1,6-bisphosphate
    2.7.1.12
      R01737 ATP + D-Gluconic acid  ADP + 6-Phospho-D-gluconate
    2.7.1.13
      R02658 ATP + 2-Keto-D-gluconic acid  ADP + 6-Phospho-2-dehydro-D-gluconate
    2.7.1.14
      R01844 ATP + Sedoheptulose  ADP + Sedoheptulose 7-phosphate
    2.7.1.15
      R01051 ATP + D-Ribose  ADP + D-Ribose 5-phosphate
      R02750 2-Deoxy-D-ribose 5-phosphate + ADP  Deoxyribose + ATP
    2.7.1.16
      R01526 ATP + D-Ribulose  ADP + D-Ribulose 5-phosphate
      R02439 ATP + L-Ribulose  ADP + L-Ribulose 5-phosphate
    2.7.1.17
      R01639 ATP + D-Xylulose  ADP + D-Xylulose 5-phosphate
    2.7.1.18
      R01050 ATP + D-Ribose 5-phosphate  ADP + D-Ribose 1,5-bisphosphate
    2.7.1.19
      R01523 ATP + D-Ribulose 5-phosphate  ADP + D-Ribulose 1,5-bisphosphate
    2.7.1.20
      R00185 ATP + Adenosine  ADP + AMP
    2.7.1.21
      R01567 ATP + Thymidine  ADP + dTMP
      R02099 ATP + Deoxyuridine  ADP + dUMP
      R08233 5-Fluorodeoxyuridine + ATP  5-Fluorodeoxyuridine monophosphate + ADP
    2.7.1.22
      R02324 ATP + Nicotinamide-beta-riboside  ADP + Nicotinamide D-ribonucleotide
    2.7.1.23
      R00104 ATP + NAD+  ADP + NADP+
    2.7.1.24
      R00130 ATP + Dephospho-CoA  ADP + CoA
    2.7.1.25
      R00509 ATP + Adenylyl sulfate  ADP + 3'-Phosphoadenylyl sulfate
      R04928 ATP + Adenylyl selenate  ADP + 3'-Phosphoadenylyl selenate
    2.7.1.26
      R00549 ATP + Riboflavin  ADP + FMN
    2.7.1.27
      R02430 ATP + Erythritol  ADP + D-Erythritol 4-phosphate
    2.7.1.28
      R01059 ATP + D-Glyceraldehyde  ADP + D-Glyceraldehyde 3-phosphate
    2.7.1.29
      R01011 ATP + Glycerone  ADP + Glycerone phosphate
    2.7.1.30
      R00847 ATP + Glycerol  ADP + sn-Glycerol 3-phosphate
    2.7.1.31
      R01514 ATP + D-Glycerate  ADP + 3-Phospho-D-glycerate
    2.7.1.32
      R01021 ATP + Choline  ADP + Choline phosphate
    2.7.1.33
      R03018 ATP + Pantothenate  ADP + D-4'-Phosphopantothenate
      R02971 ATP + Pantetheine  ADP + Pantetheine 4'-phosphate
      R04391 ATP + N-((R)-Pantothenoyl)-L-cysteine  ADP + (R)-4'-Phosphopantothenoyl-L-cysteine
    2.7.1.34
      R02971 ATP + Pantetheine  ADP + Pantetheine 4'-phosphate
    2.7.1.35
      R00174 ATP + Pyridoxal  ADP + Pyridoxal phosphate
      R01909 ATP + Pyridoxine  ADP + Pyridoxine phosphate
      R02493 ATP + Pyridoxamine  ADP + Pyridoxamine phosphate
    2.7.1.36
      R02245 ATP + (R)-Mevalonate  ADP + (R)-5-Phosphomevalonate
    2.7.1.39
      R01771 ATP + L-Homoserine  ADP + O-Phospho-L-homoserine
    2.7.1.40
      R00200 ATP + Pyruvate  ADP + Phosphoenolpyruvate
      R00430 GTP + Pyruvate  GDP + Phosphoenolpyruvate
      R00572 CTP + Pyruvate  CDP + Phosphoenolpyruvate
      R00659 UTP + Pyruvate  UDP + Phosphoenolpyruvate
      R00724 ITP + Pyruvate  IDP + Phosphoenolpyruvate
      R01138 dATP + Pyruvate  dADP + Phosphoenolpyruvate
      R01858 dGTP + Pyruvate  dGDP + Phosphoenolpyruvate
      R02320 Nucleoside triphosphate + Pyruvate  NDP + Phosphoenolpyruvate
    2.7.1.41
      R00960 2 D-Glucose 1-phosphate  alpha-D-Glucose 1,6-bisphosphate + D-Glucose
    2.7.1.42
      R00550 D-Glucose 1-phosphate + Riboflavin  D-Glucose + FMN
    2.7.1.43
      R01476 ATP + D-Glucuronate  ADP + D-Glucuronate 1-phosphate
    2.7.1.44
      R01980 ATP + D-Galacturonate  ADP + 1-Phospho-alpha-D-galacturonate
    2.7.1.45
      R01541 ATP + 2-Dehydro-3-deoxy-D-gluconate  ADP + 2-Dehydro-3-deoxy-6-phospho-D-gluconate
    2.7.1.46
      R01754 ATP + L-Arabinose  ADP + beta-L-Arabinose 1-phosphate
    2.7.1.47
      R01526 ATP + D-Ribulose  ADP + D-Ribulose 5-phosphate
    2.7.1.48
      R00513 ATP + Cytidine  ADP + CMP
      R00964 ATP + Uridine  ADP + UMP
      R00517 GTP + Cytidine  GDP + CMP
      R00968 GTP + Uridine  GDP + UMP
      R08232 5-Fluorouridine + ATP  5-Fluorouridine monophosphate + ADP
    2.7.1.49
      R03471 ATP + 4-Amino-5-hydroxymethyl-2-methylpyrimidine  ADP + 4-Amino-2-methyl-5-(phosphooxymethyl)pyrimidine
    2.7.1.50
      R04448 ATP + 5-(2-Hydroxyethyl)-4-methylthiazole  ADP + 4-Methyl-5-(2-phosphooxyethyl)thiazole
    2.7.1.51
      R03241 ATP + L-Fuculose  ADP + L-Fuculose 1-phosphate
      R12695 ATP + D-Ribulose  ADP + D-Ribulose 1-phosphate
    2.7.1.52
      R13637 ATP + beta-L-Fucopyranose  ADP + L-Fucose 1-phosphate
      R03161 ATP + L-Fucose  ADP + L-Fucose 1-phosphate
    2.7.1.53
      R01901 ATP + L-Xylulose  ADP + L-Xylulose 5-phosphate
      R07127 3-Dehydro-L-gulonate + ATP  3-Dehydro-L-gulonate 6-phosphate + ADP
    2.7.1.54
      R01573 ATP + D-Arabinose  ADP + D-Arabinose 5-phosphate
    2.7.1.55
      R03576 ATP + D-Allose  ADP + D-Allose 6-phosphate
    2.7.1.56
      R13203 ATP + D-Fructose 1-phosphate  ADP + D-Fructose 1,6-bisphosphate
      R02071 ATP + D-Fructose 1-phosphate  ADP + beta-D-Fructose 1,6-bisphosphate
      R03236 D-Tagatose 6-phosphate + ATP  D-Tagatose 1,6-bisphosphate + ADP
    2.7.1.58
      R03387 ATP + 2-Dehydro-3-deoxy-D-galactonate  ADP + 2-Dehydro-3-deoxy-6-phospho-D-galactonate
    2.7.1.59
      R01201 ATP + N-Acetyl-D-glucosamine  ADP + N-Acetyl-D-glucosamine 6-phosphate
    2.7.1.60
      R02650 ATP + N-Acyl-D-mannosamine  ADP + N-Acyl-D-mannosamine 6-phosphate
      R02705 ATP + N-Acetyl-D-mannosamine  ADP + N-Acetyl-D-mannosamine 6-phosphate
    2.7.1.61
      R03841 Acyl phosphate + D-Hexose  Carboxylate + D-Hexose phosphate
      R08404 Acyl phosphate + D-Glucose  Carboxylate + D-Glucose 6-phosphate
      R08405 Acyl phosphate + D-Mannose  Carboxylate + D-Mannose 6-phosphate
      R08406 Acyl phosphate + D-Fructose  Carboxylate + D-Fructose 6-phosphate
      R08407 Acyl phosphate + D-Fructose  Carboxylate + D-Fructose 1-phosphate
    2.7.1.62
      R03148 Phosphoramidate + D-Hexose  Ammonia + alpha-D-Hexose 1-phosphate
      R08514 Phosphoramidate + D-Glucose  D-Glucose 1-phosphate + Ammonia
    2.7.1.63
      R02185 Polyphosphate + D-Glucose  Polyphosphate + D-Glucose 6-phosphate
      R02187 Polyphosphate + beta-D-Glucose  Polyphosphate + beta-D-Glucose 6-phosphate
      R02189 Polyphosphate + alpha-D-Glucose  Polyphosphate + alpha-D-Glucose 6-phosphate
    2.7.1.64
      R07279 ATP + myo-Inositol  ADP + 1D-myo-Inositol 3-phosphate
    2.7.1.65
      R03384 ATP + 1-Amino-1-deoxy-scyllo-inositol  ADP + 1-Amino-1-deoxy-scyllo-inositol 4-phosphate
    2.7.1.66
      R05626 ATP + di-trans,poly-cis-Undecaprenol  ADP + di-trans,poly-cis-Undecaprenyl phosphate
    2.7.1.67
      R03361 ATP + 1-Phosphatidyl-D-myo-inositol  ADP + 1-Phosphatidyl-1D-myo-inositol 4-phosphate
    2.7.1.68
      R03469 ATP + 1-Phosphatidyl-1D-myo-inositol 4-phosphate  ADP + 1-Phosphatidyl-D-myo-inositol 4,5-bisphosphate
    2.7.1.71
      R02412 ATP + Shikimate  ADP + Shikimate 3-phosphate
    2.7.1.72
      R02225 ATP + Streptomycin  ADP + Streptomycin 6-phosphate
    2.7.1.73
      R01131 ATP + Inosine  ADP + IMP
      R01228 ATP + Guanosine  ADP + GMP
    2.7.1.74
      R02321 Nucleoside triphosphate + Deoxycytidine  NDP + dCMP
      R01666 ATP + Deoxycytidine  ADP + dCMP
    2.7.1.76
      R02089 ATP + Deoxyadenosine  ADP + dAMP
    2.7.1.77
      R07341 Nucleotide + Deoxynucleoside  Nucleoside + Deoxynucleoside 5'-phosphate
      R02934 Nucleoside 5'-phosphate + Deoxynucleoside  Nucleoside + Deoxynucleoside 5'-phosphate
      R05304 Nucleoside + Deoxynucleoside 5'-phosphate  Deoxynucleoside + Nucleoside 3'-phosphate
    2.7.1.78
      R03840 ATP + 5'-Dephospho-DNA  ADP + 5'-Phospho-DNA
    2.7.1.79
      R01044 Diphosphate + Glycerol  Orthophosphate + sn-Glycerol 1-phosphate
    2.7.1.80
      R00584 Diphosphate + L-Serine  Orthophosphate + O-Phospho-L-serine
    2.7.1.81
      R03378 GTP + L-Hydroxylysine  GDP + 5-Phosphooxy-L-lysine
    2.7.1.82
      R01468 ATP + Ethanolamine  ADP + Ethanolamine phosphate
    2.7.1.83
      R03315 ATP + Pseudouridine  ADP + Pseudouridine 5'-phosphate
    2.7.1.84
      R03944 ATP + O-Alkylglycerone  ADP + O-Alkylglycerone phosphate
    2.7.1.85
      R01441 ATP + Cellobiose  ADP + 6-Phospho-beta-D-glucosyl-(1,4)-D-glucose
      R06176 ATP + Cellobiose  ADP + G10518
    2.7.1.86
      R00105 ATP + NADH  ADP + NADPH
    2.7.1.87
      R02227 ATP + Streptomycin  ADP + Streptomycin 3''-phosphate
    2.7.1.88
      R03395 ATP + Dihydrostreptomycin 6-phosphate  ADP + Dihydrostreptomycin 3'alpha,6-bisphosphate
    2.7.1.89
      R02134 ATP + Thiamine  ADP + Thiamin monophosphate
    2.7.1.90
      R00764 Diphosphate + D-Fructose 6-phosphate  Orthophosphate + D-Fructose 1,6-bisphosphate
      R02073 Diphosphate + beta-D-Fructose 6-phosphate  Orthophosphate + beta-D-Fructose 1,6-bisphosphate
    2.7.1.91
      R01926 Sphingosine + ATP  Sphingosine 1-phosphate + ADP
      R02976 ATP + Sphinganine  ADP + Sphinganine 1-phosphate
    2.7.1.92
      R05661 2-Deoxy-5-keto-D-gluconic acid + ATP  2-Deoxy-5-keto-D-gluconic acid 6-phosphate + ADP
    2.7.1.93
      R04126 ATP + 1-Alkyl-sn-glycerol  ADP + 1-Alkyl-sn-glycero-3-phosphate
    2.7.1.94
      R03754 ATP + Acylglycerol  ADP + Acyl-sn-glycerol 3-phosphate
      R02757 ATP + 1-Acylglycerol  ADP + 1-Acyl-sn-glycerol 3-phosphate
      R02758 ATP + 2-Acylglycerol  ADP + 2-Acyl-sn-glycerol 3-phosphate
    2.7.1.95
      R01888 ATP + Kanamycin A  ADP + Kanamycin A 3'-phosphate
    2.7.1.100
      R04143 ATP + 5-Methylthio-D-ribose  ADP + S-Methyl-5-thio-D-ribose 1-phosphate
    2.7.1.101
      R02927 ATP + D-Tagatose  ADP + D-Tagatose 6-phosphate
    2.7.1.102
      R03766 ATP + D-Hamamelose  ADP + D-Hamamelose 2(1)-phosphate
    2.7.1.103
      R03607 ATP + Viomycin  ADP + O-Phosphoviomycin
    2.7.1.105
      R02732 ATP + beta-D-Fructose 6-phosphate  ADP + beta-D-Fructose 2,6-bisphosphate
      R13202 ATP + D-Fructose 6-phosphate  ADP + beta-D-Fructose 2,6-bisphosphate
    2.7.1.106
      R01660 3-Phospho-D-glyceroyl phosphate + D-Glucose 1-phosphate  3-Phospho-D-glycerate + alpha-D-Glucose 1,6-bisphosphate
    2.7.1.107
      R02240 ATP + 1,2-Diacyl-sn-glycerol  ADP + Phosphatidate
    2.7.1.108
      R01018 CTP + Dolichol  CDP + Dolichyl phosphate
    2.7.1.113
      R01967 ATP + Deoxyguanosine  ADP + dGMP
    2.7.1.114
      R01571 AMP + Thymidine  Adenosine + dTMP
    2.7.1.118
      R01568 ADP + Thymidine  AMP + dTMP
    2.7.1.119
      R03770 ATP + Hygromycin B  ADP + 7''-O-Phosphohygromycin
    2.7.1.121
      R01012 Phosphoenolpyruvate + Glycerone  Pyruvate + Glycerone phosphate
    2.7.1.122
      R02136 ATP + Xylitol  ADP + Xylitol 5-phosphate
    2.7.1.127
      R03433 ATP + D-myo-Inositol 1,4,5-trisphosphate  ADP + 1D-myo-Inositol 1,3,4,5-tetrakisphosphate
    2.7.1.130
      R04657 ATP + Lipid A disaccharide  ADP + 2,3,2'3'-Tetrakis(3-hydroxytetradecanoyl)-D-glucosaminyl-1,6-beta-D-glucosamine 1,4'-bisphosphate
    2.7.1.134
      R03479 ATP + 1D-myo-Inositol 3,4,5,6-tetrakisphosphate  ADP + 1D-myo-Inositol 1,3,4,5,6-pentakisphosphate
    2.7.1.136
      R03780 ATP + Oleandomycin  ADP + Oleandomycin 2'-O-phosphate
    2.7.1.137
      R03362 ATP + 1-Phosphatidyl-D-myo-inositol  ADP + 1-Phosphatidyl-1D-myo-inositol 3-phosphate
    2.7.1.138
      R01495 ATP + N-Acylsphingosine  ADP + Ceramide 1-phosphate
    2.7.1.140
      R03478 ATP + 1D-myo-Inositol 1,3,4,6-tetrakisphosphate  ADP + 1D-myo-Inositol 1,3,4,5,6-pentakisphosphate
    2.7.1.142
      R00850 sn-Glycerol 3-phosphate + D-Glucose  Glycerol + D-Glucose 6-phosphate
    2.7.1.143
      R03699 Diphosphate + N-D-Ribosylpurine  Orthophosphate + Purine mononucleotide
    2.7.1.144
      R03236 D-Tagatose 6-phosphate + ATP  D-Tagatose 1,6-bisphosphate + ADP
    2.7.1.145
      R05806 ATP + Deoxynucleoside  ADP + Deoxynucleoside 5'-phosphate
      R01567 ATP + Thymidine  ADP + dTMP
      R01666 ATP + Deoxycytidine  ADP + dCMP
      R01967 ATP + Deoxyguanosine  ADP + dGMP
      R02089 ATP + Deoxyadenosine  ADP + dAMP
      R02099 ATP + Deoxyuridine  ADP + dUMP
    2.7.1.146
      R05805 ADP + D-Fructose 6-phosphate  AMP + D-Fructose 1,6-bisphosphate
      R09084 beta-D-Fructose 6-phosphate + ADP  beta-D-Fructose 1,6-bisphosphate + AMP
    2.7.1.147
      R05804 ADP + D-Glucose  AMP + D-Glucose 6-phosphate
      R12594 ADP + D-Glucosamine  AMP + D-Glucosamine 6-phosphate
      R09085 alpha-D-Glucose + ADP  alpha-D-Glucose 6-phosphate + AMP
      R09086 beta-D-Glucose + ADP  beta-D-Glucose 6-phosphate + AMP
    2.7.1.148
      R05634 4-(Cytidine 5'-diphospho)-2-C-methyl-D-erythritol + ATP  2-Phospho-4-(cytidine 5'-diphospho)-2-C-methyl-D-erythritol + ADP
    2.7.1.149
      R05803 ATP + 1-Phosphatidyl-1D-myo-inositol 5-phosphate  ADP + 1-Phosphatidyl-D-myo-inositol 4,5-bisphosphate
    2.7.1.150
      R05802 ATP + 1-Phosphatidyl-1D-myo-inositol 3-phosphate  ADP + 1-Phosphatidyl-1D-myo-inositol 3,5-bisphosphate
      R10951 ATP + 1-Phosphatidyl-D-myo-inositol  ADP + 1-Phosphatidyl-1D-myo-inositol 5-phosphate
    2.7.1.151
      R05800 ATP + D-myo-Inositol 1,4,5-trisphosphate  ADP + 1D-myo-Inositol 1,4,5,6-tetrakisphosphate
      R05801 ATP + 1D-myo-Inositol 1,4,5,6-tetrakisphosphate  ADP + 1D-myo-Inositol 1,3,4,5,6-pentakisphosphate
      R10065 2 ATP + D-myo-Inositol 1,4,5-trisphosphate  2 ADP + 1D-myo-Inositol 1,3,4,5,6-pentakisphosphate
      R10953 ATP + 1D-myo-Inositol 1,3,4,5-tetrakisphosphate  ADP + 1D-myo-Inositol 1,3,4,5,6-pentakisphosphate
    2.7.1.153
      R04545 ATP + 1-Phosphatidyl-D-myo-inositol 4,5-bisphosphate  ADP + Phosphatidylinositol-3,4,5-trisphosphate
    2.7.1.154
      R05795 ATP + 1-Phosphatidyl-1D-myo-inositol 4-phosphate  ADP + 1-Phosphatidyl-1D-myo-inositol 3,4-bisphosphate
      R03362 ATP + 1-Phosphatidyl-D-myo-inositol  ADP + 1-Phosphatidyl-1D-myo-inositol 3-phosphate
    2.7.1.156
      R05221 Adenosyl cobinamide + ATP  Adenosyl cobinamide phosphate + ADP
      R06558 Adenosyl cobinamide + GTP  Adenosyl cobinamide phosphate + GDP
    2.7.1.157
      R08967 N-Acetyl-D-galactosamine + ATP  N-Acetyl-alpha-D-galactosamine 1-phosphate + ADP
    2.7.1.158
      R05202 Phytic acid + ADP  1D-myo-Inositol 1,3,4,5,6-pentakisphosphate + ATP
    2.7.1.159
      R03428 ATP + 1D-myo-Inositol 1,3,4-trisphosphate  ADP + 1D-myo-Inositol 1,3,4,5-tetrakisphosphate
      R03429 ATP + 1D-myo-Inositol 1,3,4-trisphosphate  ADP + 1D-myo-Inositol 1,3,4,6-tetrakisphosphate
    2.7.1.161
      R08574 CTP + Riboflavin  CDP + FMN
    2.7.1.162
      R08962 ATP + N-Acetyl-D-hexosamine  ADP + N-Acetyl-alpha-D-hexosamine 1-phosphate
      R08967 N-Acetyl-D-galactosamine + ATP  N-Acetyl-alpha-D-galactosamine 1-phosphate + ADP
      R08968 N-Acetyl-D-glucosamine + ATP  N-Acetyl-alpha-D-glucosamine 1-phosphate + ADP
    2.7.1.163
      R09729 ATP + Hygromycin B  ADP + 4-O-Phosphohygromycin B
    2.7.1.164
      R08223 L-Seryl-tRNA(Sec) + ATP  O-Phosphoseryl-tRNA(Sec) + ADP
    2.7.1.165
      R08572 D-Glycerate + ATP  2-Phospho-D-glycerate + ADP
    2.7.1.166
      R09767 3-Deoxy-D-manno-octulosonyl-lipid IV(A) + ATP  4-O-Phospho-alpha-Kdo-(2->6)-lipid IVA + ADP
    2.7.1.167
      R05646 ATP + D-glycero-beta-D-manno-Heptose 7-phosphate  ADP + D-glycero-beta-D-manno-Heptose 1,7-bisphosphate
    2.7.1.168
      R09770 D-glycero-alpha-D-manno-Heptose 7-phosphate + ATP  D-glycero-alpha-D-manno-Heptose 1,7-bisphosphate + ADP
    2.7.1.169
      R09378 ATP + (R)-Pantoate  ADP + (R)-4-Phosphopantoate
    2.7.1.170
      R12755 ATP + 1,6-Anhydro-N-acetyl-beta-muramate + H2O  ADP + N-Acetylmuramic acid 6-phosphate
      R09640 ATP + 1,6-Anhydro-N-acetyl-beta-muramate + H2O  ADP + N-Acetyl-beta-muramate 6-phosphate
    2.7.1.173
      R03347 Nicotinate D-ribonucleotide + ADP  Nicotinate D-ribonucleoside + ATP
    2.7.1.174
      R09944 CTP + 1,2-Diacyl-sn-glycerol  CDP + Phosphatidate
    2.7.1.175
      R09945 ATP + Maltose  ADP + alpha-Maltose 1-phosphate
    2.7.1.176
      R09946 ATP + UDP-N-acetyl-alpha-D-glucosamine  ADP + UDP-N-acetyl-alpha-D-glucosamine 3'-phosphate
    2.7.1.177
      R06531 L-Threonine + ATP  L-Threonine O-3-phosphate + ADP
    2.7.1.178
      R01541 ATP + 2-Dehydro-3-deoxy-D-gluconate  ADP + 2-Dehydro-3-deoxy-6-phospho-D-gluconate
      R03387 ATP + 2-Dehydro-3-deoxy-D-galactonate  ADP + 2-Dehydro-3-deoxy-6-phospho-D-galactonate
    2.7.1.179
      R06588 ATP + Kanosamine  ADP + Kanosamine 6-phosphate
    2.7.1.180
      R10613 FAD + [Protein]-L-threonine  [Protein]-FMN-L-Threonine + AMP
    2.7.1.181
      R10657 ATP + alpha-D-Man-(1->2)-alpha-D-Man-(1->2)-[alpha-D-Man-(1->3)-alpha-D-Man-(1->3)-alpha-D-Man-(1->2)-alpha-D-Man-(1->2)]n-alpha-D-Man-(1->3)-alpha-D-Man-(1->3)-alpha-D-Man-(1->3)-alpha-D-GlcNAc-diphospho-ditrans,octacis-undecaprenol  ADP + 3-O-Phospho-alpha-D-Man-(1->2)-alpha-D-Man-(1->2)-[alpha-D-Man-(1->3)-alpha-D-Man-(1->3)-alpha-D-Man-(1->2)-alpha-D-Man-(1->2)]n-alpha-D-Man-(1->3)-alpha-D-Man-(1->3)-alpha-D-Man-(1->3)-alpha-D-GlcNAc-diphospho-ditrans,octacis-undecaprenol
    2.7.1.182
      R10659 CTP + Phytol  CDP + Phytyl phosphate
    2.7.1.183

The hierarchy described above: Enzymatic Reactions
KEGG BRITE hierarchy br08201
